Reaction: NADH + 2-Oxo-carboxylates + NH4(+) = L-Amino-Acids + NAD(+) + H2O
Not balanced or not checked.
Compounds:
- NADH (MNXM10; chebi:57945), C21H27N7O14P2, charge -2, SMILES NC(=O)C1=CN([C@@H]2O[C@H](COP(=O)([O-])OP(=O)([O-])OC[C@H]3O[C@@H](N4C=NC5=C4N=CN=C5N)[C@H](O)[C@@H]3O)[C@@H](O)[C@H]2O)C=CC1
- 2-Oxo-carboxylates (MNXM481104; seedM:cpd21904), C2O3*, charge -1, SMILES [*]C(=O)C(=O)[O-]
- NH4(+) (MNXM729302; chebi:28938), H4N, charge 1, SMILES [H][N+]([H])([H])[H]
- L-Amino-Acids (MNXM527727; seedM:cpd27352), C2H4NO2*, charge 0, SMILES [*][C@H]([NH3+])C(=O)[O-]
- NAD(+) (MNXM8; chebi:57540), C21H26N7O14P2, charge -1, SMILES NC(=O)C1=CC=C[N+]([C@@H]2O[C@H](COP(=O)([O-])OP(=O)([O-])OC[C@H]3O[C@@H](N4C=NC5=C4N=CN=C5N)[C@H](O)[C@@H]3O)[C@@H](O)[C@H]2O)=C1
- H2O (WATER; mnx:WATER), H2O, charge 0, SMILES [H]O[H]

The same reaction in each source database:
- ModelSEED: H2O + NAD + L-Amino-Acids = NADH + NH3 + H+ + 2-Oxo-carboxylates
- ModelSEED: H2O + NAD + L-Amino-Acids = NADH + H+ + NH4+ + 2-Oxo-carboxylates

Names: L-amino-acid dehydrogenase; L-AMINO-ACID-DEHYDROGENASE-RXN.c; L-amino-acid:NAD+ oxidoreductase (deaminating)
EC numbers: 1.4.1.5 (L-amino-acid dehydrogenase)
Source identifiers: ModelSEED rxn19998, ModelSEED rxn44276
MetaNetX MNXR175533
